One subsystem of Larocque2014 - Clostridium metabolic network reconstruction (BioModels MODEL1407050000), a genome-scale metabolic model of Clostridioides difficile 630: 12 reactions.

- pyruvate + L-aspartate-semialdehyde → H2O + (4S)-4-hydroxy-2,3,4,5-tetrahydro-(2S)-dipicolinate in the cytosol. dihydrodipicolinate synthase (EC 4.2.1.52, 4.3.3.7), no gene assigned.
- NADH + H+ + (4S)-4-hydroxy-2,3,4,5-tetrahydro-(2S)-dipicolinate → NAD+ + (S)-2,3,4,5-tetrahydrodipicolate in the cytosol. dihydrodipicolinate reductase (NAD+) (EC 1.17.1.8), no gene assigned.
- H2O + succinyl-CoA + (S)-2,3,4,5-tetrahydrodipicolate → CoA + N-succinyl-2-amino-6-ketopimelate in the cytosol. 2,3,4,5-tetrahydropyridine-2,6-dicarboxylate N-succinyltransferase (EC 2.3.1.117), no gene assigned.
- L-glutamate + N-succinyl-2-amino-6-ketopimelate → 2-oxoglutarate + N-succinyl-L,L-2,6-diaminopimelate in the cytosol. succinyldiaminopimelate transaminase (EC 2.6.1.17), no gene assigned.
- acetyl-CoA + H2O + 2-oxoglutarate ⇌ CoA + homocitrate in the cytosol. acetyl-CoA:2-oxoglutarate C-acetyltransferase (thioester-hydrolysing, carboxymethyl forming) (EC 2.3.3.14), no gene assigned.
- homocitrate ⇌ homoisocitrate in the cytosol. (R)-2-hydroxybutane-1,2,4-tricarboxylate hydro-lyase [(1R,2S)-1-hydroxybutane-1,2,4-tricarboxylate-forming] (EC 4.2.1.114), no gene assigned.
- NAD+ + homoisocitrate ⇌ CO2 + NADH + H+ + 2-oxoadipate in the cytosol. (1R,2S)-1-hydroxybutane-1,2,4-tricarboxylate:NAD+ oxidoreductase (decarboxylating) (EC 1.1.1.87, 1.1.1.286), no gene assigned.
- H2O + N-succinyl-L,L-2,6-diaminopimelate → succinate + L,L-diaminopimelate in the cytosol. succinyl-diaminopimelate desuccinylase (EC 3.5.1.18), no gene assigned.
- L,L-diaminopimelate → meso-diaminopimelate in the cytosol. diaminopimelate epimerase (EC 5.1.1.7), no gene assigned.
- ATP + meso-diaminopimelate + UDP-N-acetylmuramoyl-L-alanyl-D-glutamate → phosphate + ADP + UDP-N-acetylmuramoyl-L-alanyl-D-glutamyl-meso-2,6-diaminopimelate in the cytosol. UDP-N-acetylmuramoyl-L-alanyl-D-glutamate:meso-2,6-diaminoheptanedioate ligase (EC 6.3.2.13), no gene assigned.
- meso-diaminopimelate → CO2 + L-lysine in the cytosol. diaminopimelate decarboxylase (EC 4.1.1.20), no gene assigned.
- H+ + NADPH + (4S)-4-hydroxy-2,3,4,5-tetrahydro-(2S)-dipicolinate → H2O + NADP+ + (S)-2,3,4,5-tetrahydrodipicolate in the cytosol. dihydrodipicolinate reductase (NADP+) (EC 1.3.1.26), no gene assigned.

Subsystem: Lysine biosynthesis